Curated chemical-gene interactions, Comparative Toxicogenomics Database
Organism: Salmo salar

Effects on cell and tissue processes:
- [Dichlorodiphenyl Dichloroethylene affects peptide metabolic process] which results in increased abundance of the compound, in Hepatocytes, Cells, Cultured (PMID 29148584)

Compound: phenylacetylglycine (MeSH C022050)
